PIGP: pathway-derived functional interactions
Reactome functional interaction network. Organism: Homo sapiens.

- PIGP is functionally linked, without direction, to [same complex] DPM2, PIGA, PIGC, PIGH, PIGQ, PIGY.